Riboflavin metabolism in Corynebacterium striatum
Subsystem of iCstr1116FB23 (BioModels MODEL2304270004), a genome-scale metabolic model of Corynebacterium striatum. It holds 12 reactions and 10 genes.

1. 3,4-Dihydroxy-2-butanone-4-phosphate synthase (DB4PS), EC 4.1.99.12
   D-Ribulose 5-phosphate → 3,4-dihydroxy-2-butanone 4-phosphate + Formate + H+  (default)
   KEGG R07281; MetaNetX MNXR97178

2. Riboflavin synthase (RBFSa), EC 2.5.1.78, 2.5.1.9
   4-(1-D-Ribitylamino)-5-aminouracil + 3,4-dihydroxy-2-butanone 4-phosphate → 6,7-Dimethyl-8-(1-D-ribityl)lumazine + 2 H2O + Phosphate + H+  (default)
   Genes: I6I73_01715
   KEGG R04457; MetaNetX MNXR97501

3. Riboflavin synthase (RBFSb), EC 2.5.1.9
   2 6,7-Dimethyl-8-(1-D-ribityl)lumazine + 2 H+ → 4-(1-D-Ribitylamino)-5-aminouracil + Riboflavin  (default)
   Genes: I6I73_01725
   Rhea 20772, 20773; KEGG R00066; MetaNetX MNXR103430

4. Riboflavin kinase (RBFK), EC 2.7.1.26
   ATP + Riboflavin + H+ → ADP + FMN C17H19N4O9P  (default)
   Genes: I6I73_12330
   Rhea 14357, 14358; KEGG R00549; MetaNetX MNXR103429

5. Acid phosphatase (FMN) (ACP1_FMN), EC 3.1.3.102, 3.1.3.2
   FMN C17H19N4O9P + H2O → Phosphate + Riboflavin + 2 H+  (default)
   Genes: I6I73_11285 or I6I73_03430
   Rhea 35587, 35588; KEGG R00548; MetaNetX MNXR95393

6. FMN adenylyltransferase (FMNAT), EC 2.7.7.2
   ATP + FMN C17H19N4O9P + H+ → FAD + Diphosphate  (default)
   Genes: I6I73_12330
   Rhea 17237, 17238; KEGG R00161; MetaNetX MNXR95501

7. FMN reductase (FMNRx), EC 1.5.1.-, 1.5.1.36, 1.5.1.39, 1.5.1.41, 1.5.1.42
   FMN C17H19N4O9P + NADH → Reduced FMN + NAD+ + H+  (default)
   Genes: I6I73_07160 or I6I73_00770
   Rhea 21620, 21621; KEGG R05705; MetaNetX MNXR99607

8. FMN reductase (FMNRx2), EC 1.5.1.-, 1.5.1.38, 1.5.1.39
   FMN C17H19N4O9P + NADPH → Reduced FMN + NADP+ + H+  (default)
   Genes: I6I73_07160
   Rhea 21624, 21625; KEGG R05706; MetaNetX MNXR99597

9. GTP cyclohydrolase II (25drapp) (GTPCII2), EC 3.5.4.25
   GTP + 3 H2O → 2,5-Diamino-6-(ribosylamino)-4-(3H)-pyrimidinone 5'-phosphate + Formate + 2 H+ + Diphosphate  (default)
   Genes: I6I73_01720
   Rhea 23704, 23705; KEGG R00425; MetaNetX MNXR100455

10. Diaminohydroxyphosphoribosylaminopryrimidine deaminase (25drapp) (DHPPDA2), EC 3.5.4.26
   2,5-Diamino-6-(ribosylamino)-4-(3H)-pyrimidinone 5'-phosphate + H2O + H+ → 5-Amino-6-(5'-phosphoribosylamino)uracil + Ammonium  (default)
   Genes: I6I73_00570 or I6I73_01730
   Rhea 21868, 21869; KEGG R03459; MetaNetX MNXR97435

11. 5-amino-6-(5-phosphoribosylamino)uracil reductase (APRAUR), EC 1.1.1.193
   5-Amino-6-(5'-phosphoribosylamino)uracil + H+ + NADPH → 5-Amino-6-(5'-phosphoribitylamino)uracil + NADP+  (default)
   Genes: I6I73_00570 or I6I73_01730
   Rhea 17845, 17846; KEGG R03458; MetaNetX MNXR95898

12. Pyrimidine phosphatase (PMDPHT), EC 3.1.3.-, 3.1.3.104
   5-Amino-6-(5'-phosphoribitylamino)uracil + H2O → 4-(1-D-Ribitylamino)-5-aminouracil + Phosphate  (default)
   Genes: I6I73_03430
   Rhea 25197, 25198; KEGG R07280; MetaNetX MNXR96145